hsa-miR-495-3p
Homo sapiens, DIANA-TarBase

Experimentally supported targets (72):
JUNB, SGK1, MARCKS, DUSP1, ETNK1, ZNF281, FST, PPM1F, LHFPL2, RND3, TRIB1, PRKDC, DDX24, LARP6, MKNK2, B4GALT6, DDX3Y, CALM1, FBN2, TRAM2, CCND1, HIPK3, HUWE1, ZNF518B, WEE1,
PTGS2, ADNP2, CDK17, GLS, ZEB2, PRKAR1A, TMEM165, PPP2R5C, ZNF217, TUBB2A, RUBCN, TIMP2, NUCKS1, ZNFX1, ARL8B, BACH1, THBS1, SFT2D3, DNAJB9, SLC38A2, EGR1, RPLP1, SPON1, TXNIP, RAN,
MRFAP1, AFF3, DDX3X, IRGQ, PNRC1, SLIT2, TANC2, TGFBR3, RTN4, HERC4, WTAP, CCL2, EXOSC6, FOSL2, PCLAF, FKBP9, BRD4, PCMTD1, RCBTB1, TFRC, NOTCH2, MCL1
